Pathway figure: IL-17 signaling pathway of plantain in the treatment of gout and hyperuricemia
Paper: Potential Molecular Mechanisms of Plantain in the Treatment of Gout and Hyperuricemia Based on Network Pharmacology. Pei Liu, et al. Evid Based Complement Alternat Med. 2020;2020:3023127. PMC7603577, F7
Candidate Homo sapiens genes, from OCR of the figure and alias matching: TRADD, FADD, TRAF6, IL17RB, TAB2, TAB3, MT-CO2, IL17RC, MMP9, GSK3B, NES, IL17RE

Caption: IL-17 signaling pathway of plantain in the treatment of gout and hyperuricemia. Note: orange is the common target of gout and hyperuricemia, green is the target of gout, blue is the target of hyperuricemia, and yellow is the other signaling pathways that may be involved in this pathway.
